# ADGRL3
Organism: Homo sapiens

Complexes listed under this subunit:
- ADGRL3, TENM2 [PDB; PDB:6vhh]
- ADGRL3 x2 [PDB; PDB:8djg, PDB:8vti]